Automatic matches of the figure's words to Homo sapiens gene names (unchecked): EP300, FN1, COL1A1, RUNX2
Automatic matches of the figure's words to Mus musculus gene names (unchecked): Ep300, Fn1, Col1a1, Runx2, ti

Caption: Schematic illustration of NTA-15-mediated TGF-β signaling pathway activation in the amelioration of osteogenesis.
Paper: Differential Nanoscale Topography Dedicates Osteocyte-Manipulated Osteogenesis via Regulation of the TGF-β Signaling Pathway. Jingyuan Cui, et al. Int J Mol Sci. 2022 Apr;23(8):4212. PMC9027032, F9
Pathway figure: Differential Nanoscale Topography Dedicates Osteocyte-Manipulated Osteogenesis via Regulation of the TGFB Signaling Pathway
